Ortholog: arrestin-related trafficking adapter 3/6
KEGG ortholog K20061
Symbol: ALY1_2, ART3_6

## Functional classification
  KEGG Orthology (KO) > Brite Hierarchies > Protein families: genetic information processing > Membrane trafficking
  Membrane trafficking > Endocytosis > Clathrin-mediated endocytosis > GPCR adaptor proteins

## Genes in model organisms
  Saccharomyces cerevisiae (budding yeast): ALY2, ALY1
  Schizosaccharomyces pombe (fission yeast): aly2, aly1

## References
  Lin CH et al. Arrestin-related ubiquitin-ligase adaptors regulate endocytosis and protein turnover at the cell surface. Cell 135:714-25 (2008) doi:10.1016/j.cell.2008.09.025
